C20916 <=> Tabtoxin
KEGG reaction R10890

## Equation
C20916 <=> Tabtoxin

## Compounds
* C20916 (C20916, C11H19N3O5)
* Tabtoxin (C20917, C11H19N3O6)

## Substrate-product pairs
* C20916 / Tabtoxin (RC03303)

## Pathways
* Monobactam biosynthesis (map00261)
* Biosynthesis of secondary metabolites (map01110)

## Orthologs
* putative 2-oxoglutarate oxygenase (tblC, K19110)

## Comment
* proposed pathway
* unclear reaction
